Complex: LY96-TLR4 toll-like receptor complex
Organism: Homo sapiens
Complex Portal accession: CPX-2545
Also called: TLR4/MD-2 complex
Assembly: Heterotetramer

Type I membrane receptor that plays a crucial role in innate immunity by recognizing conserved patterns in diverse microbial molecules including lipoproteins, lipopeptides, lipopolysaccharide, flagellin, and nucleic acids. In the early step of bacterial infection, serum lipopolysaccharide (LPS, CHEBI:16412) binds to the N-terminal of LBP (P18428), LPS is then presented to CD14 (P08571) and transferred to LY96 or the LY96-TLR4 toll-like receptor complex. This induces the dimerization of TLR4 TIR domains, initiating CD14-dependent TLR4 endocytosis, and TICAM1/TRIF(Q8IUC6)-dependent signal transduction to promote inflammation caused by LPS.

Properties: LY96 is a soluble glycoprotein with a sandwich structure of two anti-parallel beta-sheets which lack disulfide bonds, enabling a change in the antiparallel beta-sheets spatial configuration on binding TLR4 to build a bulky internal pocket, which allows the LY96-TLR4 complex to bind to LPS. Ligand binding causes the TLR molecules to reorient their TIR domains (IPR000157), which allow docking of TIR containing proteins, such as MYD88 (Q99836) through TIR-TIR interactions.

Gene Ontology: plasma membrane (GO:0005886); toll-like receptor signaling pathway (GO:0002224); lipopolysaccharide binding (GO:0001530); receptor complex (GO:0043235); response to lipopolysaccharide (GO:0032496); transmembrane signaling receptor activity (GO:0004888); innate immune response (GO:0045087)

Components:
TLR4 (Toll-like receptor 4, UniProt O00206), 2 copies
LY96 (Lymphocyte antigen 96, UniProt Q9Y6Y9), 2 copies

Reactome: R-HSA-2201291
PDB structures: 3FXI, 4G8A
ChEMBL targets: CHEMBL3038512
Evidence: physical interaction evidence used in manual assertion (ECO:0000353); intact:EBI-1539745
References: PMID 19252480, PMID 34180006, PMID 33576548